MIBiG BGC0001054: xenocoumacin 1, xenocoumacin 2

Organism: Xenorhabdus nematophila ATCC 19061 (NCBI taxon 406817)
Biosynthetic class: NRPS, Type I; PKS, Type I
Locus: FN667742.1, positions 1572674-1613982. Evidence linking the locus to the compound: Knock-out studies
Annotation: completeness complete, quality questionable.

Compounds
- xenocoumacin 1: C22H35N5O6, 465.2587 Da; SMILES CC(C)CC(C1CC2=C(C(=CC=C2)O)C(=O)O1)NC(=O)C(C(C(CCCN=C(N)N)N)O)O; bioactivity: Antibiotic (antibacterial); structure evidence: NMR [doi:10.1021/acsomega.0c02357, doi:10.1021/np50075a006]; Mass spectrometry [doi:10.1021/np50075a006]; database ids pubchem:163752, npatlas:NPA024799
- xenocoumacin 2: C21H30N2O6, 406.2104 Da; SMILES CC(C)CC(NC(=O)C(O)C(O)C1CCCN1)C1CC2=C(C(=O)O1)C(O)=CC=C2; bioactivity: Cytotoxicity; structure evidence: NMR [doi:10.1021/acsomega.0c02357, doi:10.1021/np50075a006]; Mass spectrometry [doi:10.1021/np50075a006]; database ids npatlas:NPA015250, pubchem:129089

Genes, in cluster order
- xcnN (XNC1_1698, CBJ89758.1; 360 aa, - strand): Fatty acid desaturase involved in xenocoumacin synthesis
- xcnM (XNC1_1699, CBJ89759.1; 361 aa, - strand): Saccharopine dehydrogenase involved in xenocoumacin synthesis
- xcnL (XNC1_1700, CBJ89760.1; 1487 aa, - strand): Polyketide synthase involved in xenocoumacin synthesis. predicted role: biosynthetic; domain order PKS_KS(Hybrid-KS) - PKS_AT - PKS_KR - PP-binding
- xcnK (XNC1_1701, CBJ89761.1; 857 aa, - strand): Non-ribosomal peptide synthase involved in xenocoumacin synthesis. predicted role: biosynthetic; domain order AMP-binding - PCP; EC 5.1.1.11
- xcnJ (XNC1_1702, CBJ89762.1; 107 aa, - strand): Conserved hypothetical protein involved in xenocoumacin synthesis
- xcnI (XNC1_1703, CBJ89763.1; 243 aa, - strand): Thioesterase involved in xenocoumacin synthesis. predicted role: biosynthetic, additional; domain order Thioesterase; EC 3.1.2.14
- xcnH (XNC1_1704, CBJ89764.1; 1927 aa, - strand): Polyketide synthase involved in xenocoumacin synthesis. predicted role: biosynthetic; domain order PKS_KS(Hybrid-KS) - PKS_AT - PKS_KR - PCP - Condensation_LCL
- xcnG (XNC1_1705, CBJ89765.1; 489 aa, - strand): Beta-lactamase class C involved in xenocoumacin synthesis. predicted role: biosynthetic, additional
- xcnF (XNC1_1706, CBJ89766.1; 3421 aa, - strand): Polyketide synthase involved in xenocoumacin synthesis. predicted role: biosynthetic; domain order PKS_KS(Hybrid-KS) - PP-binding - PKS_KS(Hybrid-KS) - PKS_AT - PKS_KR - PCP - PKS_KS(Hybrid-KS) - PKS_AT - PCP; EC 2.3.1.94
- xcnE (XNC1_1707, CBJ89767.1; 383 aa, - strand): Acyl-CoA dehydrogenase involved in xenocoumacin synthesis. predicted role: biosynthetic, additional; domains Acyl-CoA_dh_N, Acyl-CoA_dh_M, Acyl-CoA_dh_1; EC 1.3.8.1
- xcnD (XNC1_1708, CBJ89768.1; 85 aa, - strand): Putative acyl carrier protein potentially involved in xenocoumacin synthesis. predicted role: biosynthetic, additional
- xcnC (XNC1_1709, CBJ89769.1; 353 aa, - strand): Methoxymalonate biosynthesis protein involved in xenocoumacin synthesis. predicted role: biosynthetic, additional; domain order FkbH; EC 3.1.3.48
- xcnB (XNC1_1710, CBJ89770.1; 285 aa, - strand): 3-hydroxyacyl-CoA dehydrogenase involved in xenocoumacin synthesis. predicted role: biosynthetic, additional; EC 1.1.1.157
- xcnA (XNC1_1711, CBJ89771.1; 2672 aa, - strand): Non-ribosomal peptide synthase involved in Xenocoumacin synthesis. predicted role: biosynthetic; domain order Condensation_Starter - AMP-binding - PP-binding - Condensation_DCL - AMP-binding - PCP

Assembly line
Module 2 on xcnL (PKS modular): ketosynthase - acyltransferase - ketoreductase - ACP
Module 5 on xcnF (PKS modular): ketosynthase - acyltransferase - ketoreductase - ACP
Module 6 on xcnF (PKS modular): ketosynthase - acyltransferase - ACP
Module 7 on xcnH (PKS modular): ketosynthase - acyltransferase - ketoreductase - ACP

References: doi:10.1021/acsomega.0c02357, doi:10.1021/np50075a006, doi:10.1038/s41598-024-63794-2, doi:10.1016/j.biopha.2021.111765